Study on the function of TTG1 gene in Camellia oleifera
Study on the function of TTG1 gene in Camellia oleifera
. Chengcheng Xiang, et al. Front Plant Sci. 2025;16(NA). PMC12417415, F15

Saturated fatty acid and unsaturated fatty acid biosynthetic pathways in Camellia oleifera [Adapted from Xiaofeng et al (Xiaofeng, 2023)]: KCS1, 3-Ketoacyl-CoA synthase 1、ACOT, Acyl-CoA thioesterase、KCR:3-Ketoacyl-CoA reductase、HCD, Hydroxy-CoA dehydratase、ECR, Enoyl-CoA reductase、FAD2:Fatty acid desaturase 2、FAD3:Fatty acid desaturase 3、FAD8:Fatty acid desaturase 8、FAD7:Fatty acid desaturase 7、FAD6:Fatty acid desaturase 6、PCH, Palmitoyl-CoA hydrolase、FATA, Fatty Acid TrANSporter A
